skepinone-L
Mus musculus, Comparative Toxicogenomics Database, MeSH C572387

Skepinone-L affects the expression of protein:
- Ddit3 (PMID 27351882)

Skepinone-L results in increased phosphorylation of protein:
- Jun (PMID 27351882)

Skepinone-L results in decreased expression of protein:
- Trp53 (PMID 27351882)

Effects on cell and tissue processes:
- exoenzyme C3, Clostridium botulinum promotes the reaction [skepinone-L results in decreased cell population proliferation], in Hippocampus, Cell Line (PMID 27351882)
- skepinone-L results in decreased cell population proliferation, in Hippocampus, Cell Line (PMID 27351882)
